Airn (MGI:MGI:1353471)
Organism: Mus musculus
Type: Gene Ontology causal activity model

Annotated activities:
- Airn acts causally upstream of or within protein localization to chromatin (occurs in chorioallantoic placenta; input Ehmt2) [mutant phenotype: PMID 18988810]
- Airn acts causally upstream of or within autosome genomic imprinting [mutant phenotype: PMID 11845212]
- Airn has no recorded molecular function [no data found: GO_REF:0000015]
Other statements:
- Airn (located in nuclear chromosome (part of chorioallantoic placenta)) [direct assay: PMID 18988810]